Reaction: CMP + a phosphatidylcholine = a CDP-diacylglycerol + choline
Mass and charge balanced.
Compounds:
- CMP (MNXM1103302; chebi:60377), C9H12N3O8P, charge -2, SMILES NC1=NC(=O)N([C@@H]2O[C@H](COP(=O)([O-])[O-])[C@@H](O)[C@H]2O)C=C1
- a phosphatidylcholine (MNXM726688; metacycM:PHOSPHATIDYLCHOLINE), C10H19NO8P*2, charge 1, SMILES [*]C(=O)OC[C@H](COP(=O)(O)OCC[N+](C)(C)C)OC([*])=O
- a CDP-diacylglycerol (MNXM732254; metacycM:CDPDIACYLGLYCEROL), C14H17N3O15P2*2, charge -2, SMILES [*]C(=O)OC[C@H](COP(=O)([O-])OP(=O)([O-])OC[C@H]1O[C@@H](N2C=CC(N)=NC2=O)[C@H](O)[C@@H]1O)OC([*])=O
- choline (MNXM90; chebi:15354), C5H14NO, charge 1, SMILES C[N+](C)(C)CCO

The same reaction in each source database:
- MetaCyc: choline + a CDP-diacylglycerol => a phosphatidylcholine + CMP + H+

Names: phosphatidylcholine synthase
EC numbers: 2.7.8.24 (phosphatidylcholine synthase)
Source identifiers: MetaCyc 2.7.8.24-RXN
MetaNetX MNXR149342
